MNXR143990: reaction in the MetaNetX namespace

Reaction: (S)-4-deoxygadusol + S-adenosyl-L-homocysteine = (S)-demethyl-4-deoxygadusol + S-adenosyl-L-methionine
Mass and charge balanced.
EC numbers: 2.1.1

The same reaction in each source database:
- MetaCyc RXN-17896: S-adenosyl-L-methionine + (S)-demethyl-4-deoxygadusol => S-adenosyl-L-homocysteine + (S)-4-deoxygadusol + H+
- ModelSEED rxn44246: S-Adenosyl-L-methionine + (5S)-2,3,5-trihydroxy-5-(hydroxymethyl)cyclohex-2-en-1-one = S-Adenosyl-homocysteine + H+ + (S)-4-deoxygadusol
